Organisms with evidence: Solanum lycopersicum, Oryza sativa Japonica Group, Arabidopsis thaliana
Source: MetaCyc

Reaction steps:
1. δ-carotene => α-carotene (EC 5.5.1.19)
   enzyme: δ-carotene β-cyclase [Solanum lycopersicum], encoded by CrtL-b (Q43503)
   enzyme: δ-carotene β-cyclase [Oryza sativa], encoded by LYCb (Q6YUU2); cofactors: FADH2
2. H+ + α-carotene + NADPH + oxygen => zeinoxanthin + NADP+ + H2O (EC 1.14.99.-)
   enzyme: β-ring hydroxylase [Arabidopsis thaliana], encoded by LUT5 (Q56YV8)
3. zeinoxanthin + a reduced [NADPH-hemoprotein reductase] + oxygen => lutein + an oxidized [NADPH-hemoprotein reductase] + H2O (EC 1.14.14.158)
   enzyme: zeinoxanthin ε-monooxygenase [Arabidopsis thaliana], encoded by LUT1 (At3g53130)

Genes (4): CrtL-b, LYCb, LUT5, LUT1

This is the pathway lutein biosynthesis

Identifier: PWY-5947
Pathway class: C40 Carotenoid Biosynthesis
Part of: superpathway of carotenoid biosynthesis in plants
Expected taxonomic range: Fungi; Rhodophyta; Chlorophyta; Cyanobacteriota; Viridiplantae
